# DYRK3
Type: protein
Organism: Homo sapiens
Identifier: O43781
Protein name: Dual specificity tyrosine-phosphorylation-regulated kinase 3

Targets:
DYRK3 up-regulates the activity of SIRT1 by phosphorylation. PMID 20167603
DYRK3 down-regulates AKT1S1 by phosphorylation; target in mTORC1. PMID 23415227
DYRK3 down-regulates the activity of AKT1S1 by phosphorylation at Thr246. PMID 23415227
DYRK3 down-regulates the activity of NCOA3 by phosphorylation at Ser1330. PMID 31066068
DYRK3 down-regulates mTORC1 (complex) by phosphorylation. PMID 23415227